Benzopyrans
organism not stated, Comparative Toxicogenomics Database, MeSH D001578

Benzopyrans results in decreased susceptibility to protein:
- TNF (PMID 22023385)

Interactions in context:
- Benzopyrans metabolite results in decreased activity of [GRIN1 protein binds to GRIN2A protein] (PMID 20858708)
